acyl phosphatidylglycerol tetradecanoyl (cpd15403) in ModelSEED biochemistry

formula C48H92O11P, charge -1, mass 875.0

BiGG apg140

Formed in:
- 2-Acyl-sn-glycero-3-phosphoethanolamine tetradecanoyl + Phosphatidylglycerol ditetradecanoyl <=> Glycerophosphoethanolamine + acyl phosphatidylglycerol tetradecanoyl (rxn08825)
- 2-Acyl-sn-glycero-3-phosphoglycerol tetradecanoyl + Phosphatidylglycerol ditetradecanoyl <=> Glycerophosphoglycerol + acyl phosphatidylglycerol tetradecanoyl (rxn08832)